ARPC4 (actin related protein 2/3 complex, subunit 4, 20kDa)
Signalling relations curated in SPIKE. Organism: Homo sapiens.

- Member of: ARP2/3 (complex)
- Interacts with: ACTR3B (Y2H) [PMID 17145710, 17353931]; WAS (Y2H) [PMID 17145710]; RNF130 (IP) [PMID 16169070]; ARPC5L (IP) [PMID 16169070]; GRB2 (Y2H) [PMID 17145710]; EIF1B (Y2H) [PMID 17145710]; ANGPTL4 (IP) [PMID 17353931]; NELFCD (IP) [PMID 16169070]